Left side:
- S-adenosyl-L-homocysteine [S-adenosyl-L-homocysteine zwitterion] (outside): CHEBI:57856; formula C14H20N6O5S, charge 0; SMILES Nc1ncnc2c1ncn2[C@@H]1O[C@H](CSCC[C@H]([NH3+])C(=O)[O-])[C@@H](O)[C@H]1O
- S-adenosyl-L-methionine [S-adenosyl-L-methionine zwitterion] (inside): CHEBI:59789; formula C15H23N6O5S, charge 1; SMILES C[S+](CC[C@H]([NH3+])C(=O)[O-])C[C@H]1O[C@@H](n2cnc3c(N)ncnc32)[C@H](O)[C@@H]1O
Right side:
- S-adenosyl-L-homocysteine [S-adenosyl-L-homocysteine zwitterion] (inside): CHEBI:57856; formula C14H20N6O5S, charge 0; SMILES Nc1ncnc2c1ncn2[C@@H]1O[C@H](CSCC[C@H]([NH3+])C(=O)[O-])[C@@H](O)[C@H]1O
- S-adenosyl-L-methionine [S-adenosyl-L-methionine zwitterion] (outside): CHEBI:59789; formula C15H23N6O5S, charge 1; SMILES C[S+](CC[C@H]([NH3+])C(=O)[O-])C[C@H]1O[C@@H](n2cnc3c(N)ncnc32)[C@H](O)[C@@H]1O
Reaction SMILES (left to right): NC1=NC=NC2=C1N=CN2[C@@H]1O[C@H](CSCC[C@H]([NH3+])C(=O)[O-])[C@@H](O)[C@H]1O.C[S+](CC[C@H]([NH3+])C(=O)[O-])C[C@H]1O[C@@H](N2C=NC3=C2N=CN=C3N)[C@H](O)[C@@H]1O>>NC1=NC=NC2=C1N=CN2[C@@H]1O[C@H](CSCC[C@H]([NH3+])C(=O)[O-])[C@@H](O)[C@H]1O.C[S+](CC[C@H]([NH3+])C(=O)[O-])C[C@H]1O[C@@H](N2C=NC3=C2N=CN=C3N)[C@H](O)[C@@H]1O
Status: approved, transport across a membrane, chemically balanced.

Enzymes curated in Swiss-Prot (9 proteins, 8 organisms):
- Homo sapiens (Human): SLC25A26, Mitochondrial S-adenosylmethionine carrier protein (Q70HW3; experimental; PMID:14674884, PMID:26522469, PMID:35024855)
- Bos taurus (Bovine): SLC25A26, Mitochondrial S-adenosylmethionine carrier protein (A6QR09; by similarity)
- Danio rerio (Zebrafish) (Brachydanio rerio): slc25a26, Mitochondrial S-adenosylmethionine carrier protein (Q4V9P0; by similarity)
- Mus musculus (Mouse): Slc25a26, Mitochondrial S-adenosylmethionine carrier protein (Q5U680; by similarity)
- Saccharomyces cerevisiae (strain ATCC 204508 / S288c) (Baker's yeast): PET8, Mitochondrial S-adenosylmethionine carrier protein (P38921; curator inference; PMID:14609944)
- Schizosaccharomyces pombe (strain 972 / ATCC 24843) (Fission yeast): pet802, Probable mitochondrial S-adenosylmethionine carrier protein pet802 (O94344; by similarity); pet801, Probable mitochondrial S-adenosylmethionine carrier protein pet801 (Q10442; by similarity)
- Xenopus laevis (African clawed frog): slc25a26, Mitochondrial S-adenosylmethionine carrier protein (Q641C8; by similarity)
- Xenopus tropicalis (Western clawed frog) (Silurana tropicalis): slc25a26, Mitochondrial S-adenosylmethionine carrier protein (Q6GLA2; by similarity)

Literature: PMID:14674884

These participants make up RHEA:75479: S-adenosyl-L-homocysteine(out) + S-adenosyl-L-methionine(in) = S-adenosyl-L-homocysteine(in) + S-adenosyl-L-methionine(out)
Gene Ontology function: GO:0180003 S-adenosyl-L-methionine:S-adenosyl-L-homocysteine antiporter activity
Cross-references: Reactome R-HSA-8855062.3
